Proposed pathway underlying rh-CSF1 provided neuroprotection
Rh-CSF1 Attenuates Oxidative Stress and Neuronal Apoptosis via the CSF1R/PLCG2/PKA/UCP2 Signaling Pathway in a Rat Model of Neonatal HIE. Xiao Hu, et al. Oxid Med Cell Longev. 2020;2020:6801587. PMC7568161, F1

Proposed pathway underlying rh-CSF1 provided neuroprotection. Intranasal administration of rh-CSF1 attenuates OS-induced neuronal degeneration and apoptosis via the CSF1R/PLCG2/PKA/UCP2 signaling pathway in a neonatal rat model of HI.

Candidate Homo sapiens genes, from OCR of the figure and alias matching: CSF1, PLCG2, UCP2
